Pathway: 7-cyano-7-deazaguanine biosynthesis
Organism: Burkholderia pseudomallei (strain K96243)

Class: Purine metabolism

Member: 7-cyano-7-deazaguanine synthase, gene queC (BPSL0177), UniProt Q63YL0, EC 6.3.4.20
  7-carboxy-7-carbaguanine + NH4(+) + 2 ATP => 7-cyano-7-carbaguanine + 2 AMP + 2 diphosphate + 2 H(+) [RHEA:27982]
  7-carboxy-7-carbaguanine + ATP + H(+) => 7-carboxyadenylyl-7-carbaguanine + diphosphate [RHEA:85175]
  7-carboxyadenylyl-7-carbaguanine + NH4(+) => 7-amido-7-carbaguanine + AMP + 2 H(+) [RHEA:85179]
  7-amido-7-carbaguanine + ATP => 7-iminomethyladenylyl-7-carbaguanine + diphosphate [RHEA:85183]
  7-iminomethyladenylyl-7-carbaguanine => 7-cyano-7-carbaguanine + AMP + H(+) [RHEA:85187]
  Cofactors: Zn(2+)
  Function: Catalyzes the ATP-dependent conversion of 7-carboxy-7-deazaguanine (CDG) to 7-cyano-7-deazaguanine (preQ(0)).
  Evidence for the pathway: by sequence model
